PITPNA (phosphatidylinositol transfer protein, alpha)
Signalling relations curated in SPIKE. Organism: Homo sapiens.

- Interacts with: MLKL (Y2H) [PMID 17145710, 17353931]; MORF4L2 (Y2H) [PMID 17145710, 17353931]; EGFR [PMID 7761838]; PMVK (Y2H) [PMID 17145710, 17353931]; PLCG1 [PMID 7761838]; HSDL1 (Y2H) [PMID 17145710]